BST Stimulation Induces Atrophy and Changes in Aerobic Energy Metabolism in Rat Skeletal Muscles—The Biphasic Action of Endogenous Glucocorticoids
PMC7216182

Text mining of the figure suggests these Homo sapiens genes: CORT, CAT, HSD11B2, HSD11B1
